Differentiation of naive CD4+ T cells to T helper 2 cells (Th2 cells)

Organism: Homo sapiens
Source: Reactome R-HSA-9976102

Naive (unexposed to antigen) CD4+ T cells are induced to differentiate into T helper 2 cells (Th2 cells) by encounters with dendritic cells presenting antigen peptides on MHC II complexes (reviewed in León 2023). Antigen peptides activate signaling by the T cell receptor (TCR) which is amplified by the interaction between CD80 or CD86 on the dendritic cell and CD28 on the T cell (reviewed in León 2023). Dendritic cells also secrete cytokines that determine the differentiation of CD4+ T cells into various helper and regulatory subtypes, a process called polarization.
The specific cytokine secreted by dendritic cells to initiate Th2 differentiation is not conclusively known but may be Interleukin-2 (IL2) (Granucci et al. 2001, 2003). IL2 from either dendritic cells or T cells activates signaling in the T cell that yields phosphorylated STAT5 dimers. The STAT5 dimers bind and activate the gene encoding IL4R (Liao et al. 2008), a receptor subunit for IL4, and cause opening of chromatin at the IL4 locus (Cote-Sierra et al. 2004). IL4 signaling in the CD4+ T cell produces phosphorylated STAT6 dimers that bind the gene encoding GATA3 (Onodera et al. 2010, reviewed in Onodera et al. 2018), the master regulator of Th2 differentiation.The STAT6 dimers also bind a locus control region (LCR) in the 3' region of the RAD50 gene (Lee and Rao 2004), which is located in a gene cluster that contains genes encoding the Th2 cytokines IL4, IL5, and IL13, and promote their expression (Lee et al. 2003). Expression of GATA3 is also activated by NFATC2 (NFAT1), from TCR signaling (Scheiman and Avri et al. 2009), and NICD1 and NICD2, from Notch signaling (Amsen et al. 2004, 2007, Fang et al. 2007, reviewed in Nakayama and Yamashita 2008, Zhu et al. 2010).
GATA3 is sufficient to direct Th2 differentiation, including expression of Th2-characteristic cytokines (Ouyang et al. 2000). GATA3 (Kanhere et al. 2012), STAT6 dimers (Lee and Rao 2004), and other factors bind the LCR and recruit chromatin modifiers to open chromatin in the region by acetylating histones (Wurster and Pazin 2008).
Th2 cells are characterized by the expression and secretion of the cytokines IL4, IL5, and IL13, which are encoded by genes located with the LCR in a cluster on human chromosome 5 (chromosome 11 in mice). GATA3, NFATC2 and other factors bind the promoters of the IL4 gene (Zheng and Flavell 1997, Sasaki et al. 2013, Hosokawa et al. 2013, Szabo et al. 1993, Rooney et al. 1995, Takemoto et al. 1997) and IL13 gene (Kishikawa et al. 2001, Yamashita et al. 2002, Yao et al. 2012, Hosokawa et al. 2013, Sasaki et al. 2013) and activate expression. GATA3 binds the IL5 gene and can activate or repress it expression, depending on the binding site (Schwenger et al. 2001, Zhang et al. 1997, Lee et al. 1998, Sasaki et al. 2013).
Evidence (PubMed): 15137944, 9160750, 37100645, 7749982, 12205084, 11579103, 20065998, 9261181, 20956546, 22226971, 20620946, 11591766, 15507491, 18820682, 9310836, 17658278, 15004274, 9498775, 23824597, 8336717, 10661403, 18852284, 12871646, 18502111, 23232398, 23471993, 30619290, 12734352, 11526406

Part of: Differentiation of T cells

Steps in order:

Step 1. STAT6, NFATC2 (NFAT1), and NICD1,2 bind the GATA3 gene and cause displacement of repressor complexes (PRC1, RBPJ:NCOR) by activator complexes (MLL1, RBPJ:NICD1,2)
Equation: p-Y641-STAT6 dimer + NICD1,2 + MLL1 complex:MEN1 + PRC1:RBPJ:NCOR:GATA3 gene + CREBBP + MAML + p-S243-NFATC2 + EP300 + PCAF → PRC1.4 + TBL1 + MLL1:MEN1:p-Y641-STAT6:p-S243-NFATC2:Notch1,2 Coactivator:GATA3 gene + HDAC + NCOR1, NCOR2
Takes place in: nucleoplasm
IL4 signaling via IL4RA produces phosphorylated STAT6 dimers (reviewed in Keegan et al. 2021), which enter the nucleus and bind intronic regions within the the GATA3 gene (inferred from mouse homologs in Wei et al. 2010, Onodera et al. 2010) and in the proximal and distal promoters of GATA3 (inferred from mouse homologs in Scheinman and Avni 2009). Binding of phosphorylated STAT6 causes displacement of repressive PRC1 complexes and recruitment of MLL1 complexes (inferred from mouse homologs in Onodera et al. 2010).
Signaling by the T cell receptor results in increased cytosolic Ca2+, which activates calcineurin to dephosphorylate NFATC2 (NFAT1)(inferred from mouse homologs in Scheinman and Avni 2009), enabling it to translocate to the nucleus and to bind 3 conserved noncoding sequences, the distal promoter, and the proximal promoter of the GATA3 gene (inferred from mouse homologs in Scheinman and Avni 2009).
In mice, Notch1 and Notch2 (present in T cells) can get activated by their ligands Jagged1/Jagged2 (present in Antigen Presenting Cells), leading to an enhanced expression of Gata3 (Amsen et al. 2004, 2007, Fang et al. 2007).
In more detail, after Notch1/2 activation, the protein undergoes a proteolytic cleavage, which results in the release of the intracellular domain (NICD) from the membrane. NICD translocates to the nucleus where it associates with the DNA-binding factor RBP-J, which is already bound to the upstream (distal) promoter of the GATA3 gene, about 10 kb upstream of the proximal promoter (inferred from mouse homologs in Amsen et al. 2007, Fang et al. 2007). NICD1,2 causes displacement of RBPJ-bound NCOR corepressors by MAML and coactivators.
Where:
  p-Y641-STAT6 dimer = complex of 2 p-Y641-STAT6
  p-Y641-STAT6: with O4'-phospho-L-tyrosine at 641
  NICD1,2 = any of NOTCH1(1754-2555), NOTCH2(1697-2471)
  MLL1 complex:MEN1 = complex of MLL1 complex, MEN1
  MLL1 complex = complex of WRAD complex, KMT2A dimer
  WRAD complex = complex of ASH2L, RBBP5, DPY30, WDR5
  KMT2A dimer = complex of KMT2A(1-2718), KMT2A(2719-3969)
  PRC1:RBPJ:NCOR:GATA3 gene = complex of PRC1.4, CSL NCOR corepressor complex, GATA3 gene
  PRC1.4 = complex of RING1,RNF2, PHC1,PHC2,PHC3, CBX2,CBX4,CBX6,CBX8, BMI1, SCMH1-2
  RING1,RNF2 = any of RING1, RNF2
  PHC1,PHC2,PHC3 = any of PHC1, PHC2, PHC3
  CBX2,CBX4,CBX6,CBX8 = any of CBX2, CBX4, CBX6, CBX8
  CSL NCOR corepressor complex = complex of SNW1, TBL1, RBPJ, HDAC, NCOR1, NCOR2
  TBL1 = any of TBL1X, TBL1XR1
  HDAC = any of HDAC1, HDAC10, HDAC3, HDAC5, HDAC7, HDAC9, HDAC11, HDAC2, HDAC4, HDAC6, HDAC8
  NCOR1, NCOR2 = any of NCOR1, NCOR2
  MAML = any of MAML1, MAML2, MAML3, MAMLD1
  p-S243-NFATC2: with O-phospho-L-serine at 243
  PCAF = any of KAT2B, KAT2A
  MLL1:MEN1:p-Y641-STAT6:p-S243-NFATC2:Notch1,2 Coactivator:GATA3 gene = complex of p-Y641-STAT6 dimer, GATA3 gene, NOTCH1,2 Coactivator Complex, MLL1 complex:MEN1, p-S243-NFATC2
  NOTCH1,2 Coactivator Complex = complex of NICD1,2:RBPJ:SNW1, MAML, CREBBP, EP300, PCAF
  NICD1,2:RBPJ:SNW1 = complex of SNW1, RBPJ, NICD1,2
Evidence (PubMed): 19056736, 15137944, 20956546, 17658278, 20620946, 17658279, 34557875
Follows, from another pathway: Calcineurin dephosphorylates NFATC1,2,3 (in Calcineurin activates NFAT); p-Y705-STAT3 dimer, p-Y641-STAT6 dimer translocate to nucleus (in Interleukin-4 and Interleukin-13 signaling)
Next: step 2

Step 2. STAT6, NFATC2 (NFAT1), and NICD1,2 positively regulate expression of GATA3
Equation: GATA3 gene → GATA3
Takes place in: nucleoplasm
Activators (+): MLL1:MEN1:p-Y641-STAT6:p-S243-NFATC2:Notch1,2 Coactivator:GATA3 gene (active unit: p-S243-NFATC2, p-Y641-STAT6 dimer, NICD1,2:RBPJ:SNW1)
IL4 signaling produces phosphorylated STAT6 dimers and T cell receptor signaling produces dephosphorylated NFATC2 (NFAT1), both of which bind to the GATA3 gene and activate its expression (inferred from mouse homologs in Scheinman and Avni 2009, Wei et al. 2010, Onodera et al. 2010). Phosphorylated STAT6 dimers recruit MLL1 complexes to positively regulate transcription (inferred from mouse homologs in Onodera et al. 2010). Activation of NOTCH1,2 signaling by JAGGED1 or JAGGED2 located on antigen presenting cells results in generation of NICD1,2, the intracellular cleavage product of NOTCH1,2, which binds to RBPJ at the upstream promoter of the GATA3 gene and recruits coactivators to enhance its transcription (inferred from mouse homologs in Amsen et al. 2004, 2007, Fang et al. 2007).
Evidence (PubMed): 19056736, 15137944, 20956546, 17658278, 20620946, 17658279
Next: step 3, step 10, step 6, step 4, step 8

Step 3. GATA3, YY1, ETS1, POU2F1 (OCT1), POU2F2 (OCT2), BATF, SATB1, IRF4, SMARCA4, and STAT6 bind the Locus Control Region (LCR) in the RAD50 gene
Equation: BATF + p-Y641-STAT6 dimer + Satb1 + SMARCA4 + ETS1 + IRF4 + POU2F1 + YY1 + POU2F2 + GATA3 + RAD50 gene → GATA3:YY1:ETS1:POU2F1:POU2F2:BATF:p-Y641-STAT6:SATB1:IRF4:SMARCA4:RAD50 gene
Takes place in: nucleoplasm
The genes encoding the Th2 cytokines IL4, IL13, and IL5 are clustered in a 160 kb region on chromosome 5 in human (120 kb region on chromosome 11 in mouse). A Locus Control Region (LCR) for those cytokines is found within the RAD50 gene. IL5 sits upstream of RAD50, while IL4 and IL13 sit downstream. This LCR is responsible for enhancement of transcription of the IL4 and IL13 genes, but not the IL5 gene (inferred from the mouse locus in Lee et al. 2003).
ETS1, POU2F1(OCT1) and POU2F2 (OCT2) bind the RHS5 DNase I hypersensitive site in the LCR (inferred from mouse homologs in Kim et al. 2016). GATA3 binds two sites in the LCR, including the RHS5 (Kanhere et al. 2012 and Kim et al. 2016) and YY1 binds the RHS7 site and other sites in the LCR and is required for GATA3 binding (inferred from mouse homologs in Hwang et al. 2013).
STAT6 binds the B and C hypersensitive sites in the 3' region of the RAD50 gene (inferred from mouse homologs in Lee and Rao 2004).
The RHS6 site is required for activation of Th2 cytokine genes IL4 and IL13 and facilitates the binding of GATA3, SATB1, and IRF4 throughout the LCR (inferred from mouse homologs in Hwang et al. 2017).
SATB1 configures the chromatin into loops that are anchored by it at the base and this configuration leads to induction of Il4, Il5, Il13 expression (inferred from mouse homologs in Cai et al. 2006).
SMARCA4 (BRG1), an ATP-dependent chromatin remodeler, binds the LCR and is required for histone acetylation and formation of DNase I hypersensitive sites (inferred from mouse homologs in Wurster and Pazin 2008).
The RHS6 and RHS7 sites bind BATF, which is required for epigenetic activation of the LCR (inferred from mouse homologs in Bao et al. 2016).
Where:
  GATA3:YY1:ETS1:POU2F1:POU2F2:BATF:p-Y641-STAT6:SATB1:IRF4:SMARCA4:RAD50 gene = complex of BATF, p-Y641-STAT6 dimer, Satb1, SMARCA4, ETS1, IRF4, POU2F1, YY1, GATA3, POU2F2, RAD50 gene
Evidence (PubMed): 18852284, 27798167, 17057718, 15507491, 12871646, 23232398, 26840450, 23248301, 27878828
Next: step 5, step 9

Step 4. GATA3, CHD4, EP300, NFATC2 (NFAT1), FOS:JUN (AP-1), KLF13, and MAF bind the IL4 gene
Equation: FOS:JUN + IL4 gene + MAF + CHD4 + KLF13 + GATA3 + p-S243-NFATC2 + EP300 → GATA3:CHD4:EP300:p-S243-NFATC2:FOS:JUN:KLF13:MAF:IL4 gene
Takes place in: nucleoplasm
Expression of GATA3, the master regulator of Th2 differentiation, is activated by IL4 signaling. GATA3, CHD4, and EP300 then bind the IL4 gene (Jenner et al. 2009, Kanhere et al. 2012, inferred from mouse homologs in Zheng and Flavell 1997, Horiuchi et al. 2011, Wei et al. 2011, Hosokawa et al. 2013). In mice, Gata3, Chd4, and Ep300 bind within intron 2 of the Il4 gene (Hosokawa et al. 2013).Translocation of NFATC2 (NFAT1) to the nucleus is activated by T cell receptor signaling via Ca2+, which activates Calcineurin-catalyzed dephosphorylation and nuclear entry of NFATC2. NFATC2, together with JUN:FOS (AP-1), binds to purine-rich elements in the promoter of the IL4 gene (Burke et al. 2000, inferred from mouse homologs in Szabo et al. 1993, Rooney et al. 1995, Takemoto et al. 1997).In humans, the IL4 and IL13 genes are located in the same gene cluster in chromosome region 5q31.1. GATA3 and NFATC2 (NFAT1) interact with each other and bind within the IL4 and IL13 region to form a chromatin hub (Yao et al. 2012).
In mouse Th2 cells (obtained in vivo or differentiated in vitro), Klf13 binds a CACCC element at -338 bp in the Il4 promoter (Kwon et al. 2014) and interacts with Maf bound to two MARE elements in the Il4 promoter to enhance its transcription (Ho et al. 1996, Kwon et al. 2014).
Where:
  FOS:JUN = complex of JUN, FOS
  GATA3:CHD4:EP300:p-S243-NFATC2:FOS:JUN:KLF13:MAF:IL4 gene = complex of FOS:JUN, IL4 gene, MAF, CHD4, KLF13, GATA3, p-S243-NFATC2, EP300
Evidence (PubMed): 21536806, 9160750, 7749982, 8674125, 10772943, 21867929, 19805038, 8336717, 22226971, 23232398, 24821970, 23471993, 9310836
Follows, from another pathway: Calcineurin dephosphorylates NFATC1,2,3 (in Calcineurin activates NFAT)
Next: step 5

Step 5. GATA3, CHD4, EP300, NFATC2 (NFAT1), FOS:JUN (AP-1), KLF13, MAF, YY1, ETS1, POU2F1 (OCT1), POU2F2 (OCT2), BATF, SATB1, IRF4, SMARCA4, and STAT6 positively regulate expression of IL4
Equation: IL4 gene [nucleoplasm] → IL4 [extracellular region]
Activators (+): GATA3:YY1:ETS1:POU2F1:POU2F2:BATF:p-Y641-STAT6:SATB1:IRF4:SMARCA4:RAD50 gene [nucleoplasm] (active unit: ETS1, GATA3, POU2F1, POU2F2, p-Y641-STAT6 dimer) | GATA3:CHD4:EP300:p-S243-NFATC2:FOS:JUN:KLF13:MAF:IL4 gene [nucleoplasm] (active unit: GATA3, FOS:JUN, p-S243-NFATC2, KLF13)
IL4 signaling enhances expression of GATA3, which binds with CHD4 and EP300 to the second intron of the IL4 gene (Yao et al. 2012, inferred from mouse homologs in Zheng and Flavell 1997, Sasaki et al. 2013). EP300, recruited by GATA3 and CHD4, causes the acetylation of histones in the region of IL4 and IL13 (inferred from mouse homologs in Hosokawa et al. 2013). NFATC2 (NFAT1), activated by T cell receptor signaling, binds with FOS:JUN (AP-1) to the promoter of the IL4 gene (Yao et al. 2012, inferred from mouse homologs in Szabo et al. 1993, Rooney et al. 1995, Takemoto et al. 1997). KLF13 binds a CACCC element in the promoter of the IL4 gene and interacts with MAF bound to the IL4 promoter (inferred from mouse homologs in Kwon et al. 2014).
GATA3, CHD4, EP300, NFATC2, FOS:JUN, KLF13, and MAF activate transcription of IL4 (Burke et al. 2000, Yao et al. 2012, inferred from mouse homologs in Szabo et al. 1993, Rooney et al. 1995, Zheng and Flavell 1997, Takemoto et al. 1997, Hosokawa et al. 2013, Sasaki et al. 2013, Kwon et al. 2014). GATA3, YY1, ETS1, POU2F1 (OCT1), POU2F2 (OCT2), BATF, SATB1, IRF4, SMARCA4, and STAT6 bound to the locus control region (LCR) also enhance expression. Continued activation by GATA3 is required for expression of IL4 in memory Th2 cells (inferred from mouse homologs in Sasaki et al. 2013).
Evidence (PubMed): 22226971, 9160750, 7749982, 8674125, 24821970, 10772943, 23471993, 23824597, 9310836, 8336717

Step 6. GATA3 binds the IL5 gene
Equation: IL5 gene + 3 GATA3 → GATA3:IL5 gene
Takes place in: nucleoplasm
GATA3 binds 3 sites in the proximal 400 bp of the IL5 promoter (Schwenger et al. 2001, Ahlfors et al. 2010, Upadhyaya et al. 2011, Kanhere et al. 2012, inferred from mouse homologs in Siegel et al. 1995, Zhang et al. 1997, Lee et al. 1998, Zhang et al. 1998, Horiuchi et al. 2011, Wei et al. 2011, Sasaki et al. 2013). Only about 20% of Th2 cells express IL5 and these appear to be more highly differentiated and have a higher level of GATA3 bound to the IL5 promoter (Upadhyaya et al. 2011).
Where:
  GATA3:IL5 gene = complex of IL5 gene, 3 GATA3
Evidence (PubMed): 21536806, 20522714, 9498775, 11579103, 21849680, 23232398, 23824597, 21867929, 9261181, 7592673
Next: step 7

Step 7. GATA3 regulates expression of IL5
Equation: IL5 gene [nucleoplasm] → IL5 [extracellular region]
Activators (+): GATA3:IL5 gene [nucleoplasm] (active unit: GATA3)
GATA3 bound to 3 sites in the promoter of the IL5 gene regulates transcription (Schwenger et al. 2001, and inferred from mouse homologs in Zhang et al. 1997, Lee et al. 1998, Sasaki et al. 2013). GATA3 at -70 bp and -152 bp positively regulate transcription; GATA3 at -400 bp negatively regulates transcription (Schwenger et al. 2013). Only about 20% of human Th2 cells produce IL5 and such cells appear to be more highly differentiated than Th2 cells that do not express IL5 (Upadhyaya et al. 2011).
Evidence (PubMed): 9498775, 11579103, 21849680, 23824597, 9261181

Step 8. GATA3, CHD4, EP300, and NFATC2 bind the IL13 gene
Equation: CHD4 + GATA3 + p-S243-NFATC2 + EP300 + IL13 gene → GATA3:CHD4:EP300:p-S243-NFATC2:IL13 gene
Takes place in: nucleoplasm
GATA3 and NFATC2 (NFAT1) bind upstream of the IL13 transcription start site (Yao et al. 2010, Kanhere et al. 2012, inferred from mouse homologs in Yamashita et al. 2002, Horiuchi et al. 2011, Wei et al. 2011, Hosokawa et al. 2013). In mice, Gata3, Chd4, and Ep300 form a complex that is bound to a Gata3-binding element located about 1.6 kb upstream of the Il13 gene (Yamashita et al. 2002, Hosokawa et al. 2013). NFATC2 binds to the IL13 promoter (393 to 65 bp upstream of the IL13 transcription start site) and this binding is enhanced by GATA3 expression, suggesting an interaction between GATA3 and NFATC2 (Yao et al. 2010).In humans, the IL4 and IL13 genes are located in the same gene cluster in chromosome region 5q31.1. GATA3 and NFATC2 interact with each other and bind within the IL4 and IL13 region to form a chromatin hub (Yao et al. 2012).
Where:
  GATA3:CHD4:EP300:p-S243-NFATC2:IL13 gene = complex of CHD4, GATA3, p-S243-NFATC2, EP300, IL13 gene
Evidence (PubMed): 22226971, 21536806, 20368097, 12205084, 23232398, 23471993, 21867929
Follows, from another pathway: Calcineurin dephosphorylates NFATC1,2,3 (in Calcineurin activates NFAT)
Next: step 9

Step 9. GATA3, CHD4, EP300, NFATC2, YY1, ETS1, POU2F1 (OCT1), POU2F2 (OCT2), BATF, SATB1, IRF4, SMARCA4, and STAT6 positively regulate expression of IL13
Equation: IL13 gene [nucleoplasm] → IL13 [extracellular region]
Activators (+): GATA3:YY1:ETS1:POU2F1:POU2F2:BATF:p-Y641-STAT6:SATB1:IRF4:SMARCA4:RAD50 gene [nucleoplasm] (active unit: ETS1, GATA3, POU2F1, POU2F2, p-Y641-STAT6 dimer) | GATA3:CHD4:EP300:p-S243-NFATC2:IL13 gene [nucleoplasm] (active unit: GATA3)
GATA3, CHD4, and EP300 bind upstream of the IL13 gene. EP300 acetylates histones in the gene cluster that contains IL13 and IL4 (inferred from mouse homologs in Hosokawa et al. 2013). NFATC2 (NFAT1) binds the promoter of the IL13 gene and interacts with GATA3 (Yao et al. 2012). GATA3, NFATC2, CHD4, and EP300 enhance transcription of IL13 (Yao et al. 2012, inferred from mouse homologs in Kishikawa et al. 2001, Yamashita et al. 2002, Sasaki et al. 2013). GATA3, YY1, ETS1, POU2F1 (OCT1), POU2F2 (OCT2), BATF, SATB1, IRF4, SMARCA4, and STAT6 bound to the locus control region (LCR) also enhance expression. Continued activation by GATA3 is required for expression of IL13 in memory Th2 cells (inferred from mouse homologs in Sasaki et al. 2013).
Evidence (PubMed): 11591766, 20368097, 12205084, 23471993, 23824597

Step 10. GATA3, CHD4, and the NuRD complex bind the TBX21 (T-BET) gene
Equation: NuRD complex + CHD4 + GATA3 + TBX21 gene → GATA3:CHD4:NuRD:TBX21 gene
Takes place in: nucleoplasm
GATA3 binds distal to the TBX21 (T-BET) gene in human Th2 cells (Kanhere et al. 2012). In mice, Gata3 binds the first intron of the Tbx21 (T-bet) gene and interacts with Chd4, an ATP-dependent chromatin remodeler that is a peripheral subunit of the repressive NuRD histone deacetylase complex (Hosokawa et al. 2013). Gata3 and Chd4 recruit the NuRD complex to the Tbx21 gene to repress transcription (Hosokawa et al. 2013). TBX21 is a positive regulator of Th1 differentiation and IFNG production, therefore GATA3 acts to suppress the Th1 lineage pathway.
Where:
  NuRD complex = complex of MTA1, MTA2, MTA3, (GATAD2A, GATAD2B), Mi-2, RBBP4, HDAC1:HDAC2, RBBP7, MBD3
  MTA1, MTA2, MTA3 = any of MTA1, MTA2, MTA3
  (GATAD2A, GATAD2B) = any of GATAD2A, GATAD2B
  Mi-2 = any of CHD4, CHD3
  HDAC1:HDAC2 = complex of HDAC2, HDAC1
  GATA3:CHD4:NuRD:TBX21 gene = complex of NuRD complex, CHD4, GATA3, TBX21 gene
Evidence (PubMed): 23232398, 23471993

Step 11. Phosphorylated STAT5 dimer binds the IL4R gene
Equation: IL4R gene + p-STAT5 dimer → p-STAT5 dimer:IL4R gene
Takes place in: nucleoplasm
Phosphorylated STAT5 dimers resulting from IL2 signaling bind the first intron of the IL4R gene, which encodes the alpha subunit of the IL4 receptor (Liao et al. 2008).
Where:
  p-STAT5 dimer = complex of 2 p-STAT5
  p-STAT5 = any of p-Y694-STAT5A, p-Y699-STAT5B
  p-Y694-STAT5A: with O4'-phospho-L-tyrosine at 694
  p-Y699-STAT5B: with O4'-phospho-L-tyrosine at 699
  p-STAT5 dimer:IL4R gene = complex of IL4R gene, p-STAT5 dimer
Evidence (PubMed): 18820682
Follows, from another pathway: STAT5 dimers translocate to the nucleus (in Interleukin-2 signaling)
Next: step 12

Step 12. Phosphorylated STAT5 dimer positively regulates expression of IL4R
Equation: IL4R gene [nucleoplasm] → IL4R [plasma membrane]
Activators (+): p-STAT5 dimer:IL4R gene [nucleoplasm] (active unit: p-STAT5 dimer)
Phosphorylated STAT5 dimers resulting from IL2 signaling bind the first intron of the IL4R gene (Liao et al. 2008) and produce an enhancement of IL4R expression (inferred from mouse homologs in Liao et al. 2008).
Evidence (PubMed): 18820682

Participating genes (77): ASH2L, BATF, BMI1, CBX2, CBX4, CBX6, CBX8, CHD3, CHD4, CREBBP, DPY30, EP300, ETS1, FOS, GATA3, GATAD2A, GATAD2B, HDAC1, HDAC10, HDAC11, HDAC2, HDAC3, HDAC4, HDAC5, HDAC6, HDAC7, HDAC8, HDAC9, IL13, IL4, IL4R, IL5, IRF4, JUN, KAT2A, KAT2B, KLF13, KMT2A, MAF, MAML1, MAML2, MAML3, MAMLD1, MBD3, MEN1, MTA1, MTA2, MTA3, NCOR1, NCOR2, NFATC2, NOTCH1, NOTCH2, PHC1, PHC2, PHC3, POU2F1, POU2F2, RAD50, RBBP4, RBBP5, RBBP7, RBPJ, RING1, RNF2, SATB1, SCMH1, SMARCA4, SNW1, STAT5A, STAT5B, STAT6, TBL1X, TBL1XR1, TBX21, WDR5, YY1